Escherichia coli str. B substr. BL21(DE3) (BioModels MODEL2408040002): Reactions with no subsystem (part 6 of 6)
Organism: Escherichia coli
865 reactions and 504 genes.

703. Enoyl-[acyl-carrier-protein] reductase (NADPH) (n-C6:0), EC 2.3.1.86
   H+ + NADPH + Trans-Hex-2-enoyl-[acyl-carrier protein] -> Hexanoyl-ACP (n-C6:0ACP) + NADP+  (cytosol)
   Genes: fabI

704. 3-oxoacyl-[acyl-carrier-protein] synthase (n-C8:0), EC 2.3.1.86
   H+ + Hexanoyl-ACP (n-C6:0ACP) + Malonyl-[acyl-carrier protein] -> 3-Oxooctanoyl-[acyl-carrier protein] + Acyl carrier protein + CO2  (cytosol)
   Genes: fabB or fabF

705. Enoyl-[acyl-carrier-protein] reductase (NADH) (n-C6:0), EC 2.3.1.-
   H+ + NADH + Trans-Hex-2-enoyl-[acyl-carrier protein] -> Hexanoyl-ACP (n-C6:0ACP) + NAD+  (cytosol)
   Genes: fabI

706. Enoyl-[acyl-carrier-protein] reductase (NADH) (n-C8:0), EC 2.3.1.-
   H+ + NADH + Trans-Oct-2-enoyl-[acyl-carrier protein] -> NAD+ + Octanoyl-ACP (n-C8:0ACP)  (cytosol)
   Genes: fabI

707. Phospholipase A2 (phosphatidylethanolamine, n-C12:0) (periplasm)
   H2O + Phosphatidylethanolamine (didodecanoyl, n-C12:0) -> 1-Acyl-sn-glycero-3-phosphoethanolamine (n-C12:0) + Dodecanoate (n-C12:0) + H+  (periplasm)
   Genes: pldA

708. Lysophospholipase L1 (2-acylglycerophosphoethanolamine, n-C12:0) (periplasm)
   1-Acyl-sn-glycero-3-phosphoethanolamine (n-C12:0) + H2O -> Dodecanoate (n-C12:0) + Sn-Glycero-3-phosphoethanolamine + H+  (periplasm)
   Genes: tesA

709. NADH peroxidase, EC 1.11.1.1
   Hydrogen peroxide + H+ + NADH -> 2 H2O + NAD+  (cytosol)
   Genes: ahpF and ahpC

710. Acyl-CoA dehydrogenase (octadecanoyl-CoA)
   FAD + Stearoyl-CoA (n-C18:0CoA) <-> FADH2 + Trans-Octadec-2-enoyl-CoA  (cytosol)
   Genes: fadE

711. 3-hydroxyacyl-CoA dehydratase (3-hydroxyoctadecanoyl-CoA), EC 4.2.1.134, 4.2.1.17
   (S)-3-Hydroxyoctadecanoyl-CoA <-> H2O + Trans-Octadec-2-enoyl-CoA  (cytosol)
   Genes: fadJ or fadB

712. 3-cis-2-trans-enoyl-CoA isomerase, EC 5.3.3.8
   Octadecenoyl-CoA (n-C18:1CoA) <-> Trans-Octadec-2-enoyl-CoA  (cytosol)
   Genes: fadB

713. Acyl-CoA dehydrogenase (decanoyl-CoA), EC 1.3.99.3
   Decanoyl-CoA (n-C10:0CoA) + FAD <-> Trans-Dec-2-enoyl-CoA + FADH2  (cytosol)
   Genes: fadE

714. Crotonobetaine-CoA Ligase
   ATP + CoA + Crotonobetaine -> ADP + Crotonobetainyl-CoA + Phosphate  (cytosol)
   Genes: caiC

715. Carnityl-CoA dehydratse, EC 4.2.1.149
   L-Carnitinyl-CoA <-> Crotonobetainyl-CoA + H2O  (cytosol)
   Genes: caiD

716. 6-phospho-beta-glucosidase
   6-Phospho-beta-D-glucosyl-(1,4)-D-glucose + H2O -> D-Glucose 6-phosphate + D-Glucose  (cytosol)
   Genes: ascB or chbF or bglB

717. 2-Octaprenylphenol hydroxylase (anaerobic)
   2-Octaprenylphenol + 2 ATP + 3 H2O + NAD+ -> 2-Octaprenyl-6-hydroxyphenol + 2 ADP + 3 H+ + NADH + 2 Phosphate  (cytosol)

718. D-Carnitine-CoA Ligase
   ATP + CoA + D-Carnitine -> ADP + D-carnitinyl-CoA + Phosphate  (cytosol)
   Genes: caiC

719. Carnitine-CoA racemase, EC 5.1.1.-
   L-Carnitinyl-CoA <-> D-carnitinyl-CoA  (cytosol)
   Genes: caiD

720. Carnitine-CoA Ligase
   ATP + CoA + L-Carnitine -> ADP + L-Carnitinyl-CoA + Phosphate  (cytosol)
   Genes: caiC

721. Fructoselysine 3-epimerase
   Psicoselysine <-> Fructoselysine  (cytosol)
   Genes: frlC

722. Fructoselysine Kinase
   ATP + Fructoselysine -> ADP + Fructoselysine Phosphate + H+  (cytosol)
   Genes: frlD

723. Lysophospholipase L2 (2-acylglycerophosphotidate, n-C14:0), EC 3.1.1.5
   2-tetradecanoyl-sn-glycerol 3-phosphate + H2O -> Glycerol 3-phosphate + 2 H+ + Tetradecanoate (n-C14:0)  (cytosol)
   Genes: pldB

724. Lysophospholipase L2 (2-acylglycerophosphotidate, n-C16:0), EC 3.1.1.5
   2-hexadecanoyl-sn-glycerol 3-phosphate + H2O -> Glycerol 3-phosphate + 2 H+ + Hexadecanoate (n-C16:0)  (cytosol)
   Genes: pldB

725. Lysophospholipase L2 (2-acylglycerophosphotidate, n-C16:1)
   2-hexadec-9-enoyl-sn-glycerol 3-phosphate + H2O -> Glycerol 3-phosphate + 2 H+ + Hexadecenoate (n-C16:1)  (cytosol)
   Genes: pldB

726. Lysophospholipase L2 (2-acylglycerophosphotidate, n-C18:0), EC 3.1.1.5
   2-octadecanoyl-sn-glycerol 3-phosphate + H2O -> Glycerol 3-phosphate + 2 H+ + Octadecanoate (n-C18:0)  (cytosol)
   Genes: pldB

727. Lysophospholipase L2 (2-acylglycerophosphotidate, n-C18:1)
   2-octadec-11-enoyl-sn-glycerol 3-phosphate + H2O -> Glycerol 3-phosphate + 2 H+ + Octadecenoate (n-C18:1)  (cytosol)
   Genes: pldB

728. 2-Methyl-4-amino-5-hydroxymethylpyrimidine diphosphatase, EC 3.6.1.-
   2-Methyl-4-amino-5-hydroxymethylpyrimidine diphosphate + H2O -> 4-Amino-2-methyl-5-phosphomethylpyrimidine + H+ + Phosphate  (cytosol)
   Genes: cof or nudJ

729. Lysophospholipase L2 (2-acylglycerophosphotidate, n-C12:0), EC 3.1.1.5
   2-dodecanoyl-sn-glycerol 3-phosphate + H2O -> Dodecanoate (n-C12:0) + Glycerol 3-phosphate + 2 H+  (cytosol)
   Genes: pldB

730. 5-keto-4-deoxyuronate isomerase
   4-Deoxy-L-threo-5-hexosulose uronate -> 2,5-Diketo-3-deoxy-D-gluconate  (cytosol)
   Genes: kduI

731. D(-)-tartrate dehydratase, EC 4.2.1.81
   D-tartrate -> H2O + Oxaloacetate  (cytosol)
   Genes: fumB

732. Phospholipase A2 (phosphatidylethanolamine, n-C16:1) (periplasm)
   H2O + Phosphatidylethanolamine (dihexadec-9enoyl, n-C16:1) -> 1-Acyl-sn-glycero-3-phosphoethanolamine (n-C16:1) + H+ + Hexadecenoate (n-C16:1)  (periplasm)
   Genes: pldA

733. Lysophospholipase L1 (2-acylglycerophosphoethanolamine, n-C16:1) (periplasm)
   1-Acyl-sn-glycero-3-phosphoethanolamine (n-C16:1) + H2O -> Sn-Glycero-3-phosphoethanolamine + H+ + Hexadecenoate (n-C16:1)  (periplasm)
   Genes: tesA

734. Phospholipase A2 (phosphatidylethanolamine, n-C18:0) (periplasm)
   H2O + Phosphatidylethanolamine (dioctadecanoyl, n-C18:0) -> 1-Acyl-sn-glycero-3-phosphoethanolamine (n-C18:0) + H+ + Octadecanoate (n-C18:0)  (periplasm)
   Genes: pldA

735. Lysophospholipase L1 (2-acylglycerophosphoethanolamine, n-C18:0) (periplasm)
   1-Acyl-sn-glycero-3-phosphoethanolamine (n-C18:0) + H2O -> Sn-Glycero-3-phosphoethanolamine + H+ + Octadecanoate (n-C18:0)  (periplasm)
   Genes: tesA

736. L-galactonate oxidoreductase, EC 1.1.1.
   L-Galactonate + NAD+ -> H+ + NADH + D-Tagaturonate  (cytosol)
   Genes: lgoD Closed in the default model.

737. 3-hydroxyacyl-CoA dehydrogenase (3-oxooctadecanoyl-CoA), peroxisomal, EC 1.1.1.35
   3-Oxooctadecanoyl-CoA + H+ + NADH <-> (S)-3-Hydroxyoctadecanoyl-CoA + NAD+  (cytosol)
   Genes: fadB or fadJ

738. 3-cis-2-trans-enoyl-CoA isomerase, EC 5.3.3.8
   Tetradecenoyl-CoA (n-C14:1CoA) <-> Trans-Tetradec-2-enoyl-CoA  (cytosol)
   Genes: fadB

739. Malonyl-CoA methyltransferase
   S-Adenosyl-L-methionine + Malonyl CoA -> S-Adenosyl-L-homocysteine + Malonyl-CoA methyl ester  (cytosol)
   Genes: bioC

740. 3-Oxo-glutaryl-[ACP] methyl ester synthase
   H+ + Malonyl-[acyl-carrier protein] + Malonyl-CoA methyl ester -> CO2 + CoA + 3-Oxo-glutaryl-[acyl-carrier protein] methyl ester  (cytosol)
   Genes: fabH

741. 3-Oxo-glutaryl-[ACP] methyl ester reductase
   H+ + NADPH + 3-Oxo-glutaryl-[acyl-carrier protein] methyl ester -> 3-Hydroxyglutaryl-[acyl-carrier protein] methyl ester + NADP+  (cytosol)
   Genes: fabG

742. 3-Oxo-pimeloyl-[ACP] methyl ester synthase
   Glutaryl-[acyl-carrier protein] methyl ester + H+ + Malonyl-[acyl-carrier protein] -> Acyl carrier protein + CO2 + 3-Oxo-pimeloyl-[acyl-carrier protein] methyl ester  (cytosol)
   Genes: fabB

743. 3-Oxo-pimeloyl-[ACP] methyl ester reductase
   H+ + NADPH + 3-Oxo-pimeloyl-[acyl-carrier protein] methyl ester -> 3-Hydroxypimeloyl-[acyl-carrier protein] methyl ester + NADP+  (cytosol)
   Genes: fabG

744. Diguanylate cyclase
   2 GTP -> Cyclic diguanosine monophosphate + 2 Diphosphate  (cytosol)
   Genes: dgcT or dgcP or dgcM or dgcZ or dosC

745. 3,5-cyclic-nucleotide phosphodiesterase
   Cyclic diguanosine monophosphate + H2O -> 5-Phosphoguanylyl(3->5)guanosine + H+  (cytosol)
   Genes: pdeR or dosP or pdeF or pdeH or pdeL

746. Linear diguanylate phosphodiesterase
   5-Phosphoguanylyl(3->5)guanosine + H2O -> 2 GMP + H+  (cytosol)
   Genes: pdeR

747. Dihydroneopterin epimerase
   Dihydroneopterin <-> Dihydromonapterin  (cytosol)
   Genes: folB

748. Dihydromonapterin reductase
   Dihydromonapterin + H+ + NADPH -> NADP+ + Tetrahydromonapterin  (cytosol)
   Genes: folM

749. 2-succinyl-6-hydroxy-2,4-cyclohexadiene 1-carboxylate synthase, EC 4.2.99.20
   2-succinyl-5-enolpyruvyl-6-hydroxy-3-cyclohexene-1-carboxylate -> 2-Succinyl-6-hydroxy-2,4-cyclohexadiene-1-carboxylate + Pyruvate  (cytosol)
   Genes: menH

750. O-succinylbenzoate-CoA synthase, EC 4.2.1.-, 4.2.1.113
   2-Succinyl-6-hydroxy-2,4-cyclohexadiene-1-carboxylate -> H2O + O-Succinylbenzoate  (cytosol)
   Genes: menC

751. Peroxyaminoacrylate reductase
   NADH + Peroxyaminoacrylate -> 3-Aminoacrylate + H2O + NAD+  (cytosol)
   Genes: rutC

752. 1,4-dihydroxy-2-napthoyl-CoA synthase
   H+ + O-Succinylbenzoyl-CoA -> 1,4-dihydroxy-2-napthoyl-CoA + H2O  (cytosol)
   Genes: menB

753. 1,4-dihydroxy-2-napthoyl-CoA thioesterase
   1,4-dihydroxy-2-napthoyl-CoA + H2O -> CoA + 1,4-Dihydroxy-2-naphthoate + H+  (cytosol)
   Genes: menI

754. 1,4-dihydroxy-2-naphthoate octaprenyltransferase, EC 2.5.1.74
   1,4-Dihydroxy-2-naphthoate + H+ + All-trans-Octaprenyl diphosphate -> 2-Demethylmenaquinol 8 + CO2 + Diphosphate  (cytosol)
   Genes: menA

755. Tyrosine lyase, EC 4.1.99.19
   S-Adenosyl-L-methionine + NADPH + L-Tyrosine -> P-Cresol + 5'-Deoxyadenosine + Dehydroglycine + H+ + L-Methionine + NADP+  (cytosol)
   Genes: thiG

756. Dehydroglycine Hydratase
   Dehydroglycine + H2O + H+ -> Glyoxylate + Ammonium  (cytosol)
   Genes: none (spontaneous)

757. 4,5-dihydroxy-2,3-pentanedione cyclization (spontaneous)
   4,5-dihydroxy-2,3-pentanedione -> (2R,4S)-2-methyl-2,4-dihydroxydihydrofuran-3-one  (cytosol)
   Genes: none (spontaneous)

758. (2R,4S)-2-methyl-2,3,3,4-tetrahydroxytetrahydrofuran synthesis (spontaneous)
   H2O + (2R,4S)-2-methyl-2,4-dihydroxydihydrofuran-3-one -> (2R,4S)-2-methyl-2,3,3,4-tetrahydroxytetrahydrofuran  (cytosol)
   Genes: none (spontaneous)

759. Pyrimidine oxygenase
   H+ + NADH + O2 + Uracil -> NAD+ + Ureidoacrylate peracid  (cytosol)
   Genes: rutF and rutA

760. 3-cis-2-trans-enoyl-CoA isomerase, EC 5.3.3.8
   Hexadecenoyl-CoA (n-C16:1CoA) <-> Trans-Hexadec-2-enoyl-CoA  (cytosol)
   Genes: fadB

761. Selenate glutathione reductase II
   Selenodiglutathione + H+ + NADPH -> Glutathiolselenolate + Reduced glutathione + NADP+  (cytosol)

762. Selenate glutathione reductase III
   Glutathiolselenolate + NADPH -> Reduced glutathione + NADP+ + Selenide  (cytosol)

763. Glutaredoxin reductase, EC 1.8.4.2
   Glutaredoxin (oxidized) + 2 Reduced glutathione -> Glutaredoxin (reduced) + Oxidized glutathione  (cytosol)
   Genes: grxD or grxB or grxC or grxA

764. Ribonucleoside-diphosphate reductase (CDP) (glutaredoxin)
   CDP + Glutaredoxin (reduced) -> DCDP + Glutaredoxin (oxidized) + H2O  (cytosol)
   Genes: (nrdF and nrdE and grxB) or (grxA and nrdF and nrdE) or (nrdF and nrdE and grxC) or (nrdF and nrdE and grxD)

765. Ribonucleoside-diphosphate reductase (UDP) (glutaredoxin)
   Glutaredoxin (reduced) + UDP -> DUDP + Glutaredoxin (oxidized) + H2O  (cytosol)
   Genes: (nrdF and nrdE and grxD) or (grxA and nrdF and nrdE) or (nrdF and nrdE and grxC) or (nrdF and nrdE and grxB)

766. Phosphoadenylyl-sulfate reductase (glutaredoxin), EC 1.8.4.8
   Glutaredoxin (reduced) + 3'-Phosphoadenylyl sulfate -> Glutaredoxin (oxidized) + 2 H+ + Adenosine 3',5'-bisphosphate + Sulfite  (cytosol)
   Genes: (grxB and cysH) or (grxC and cysH) or (grxA and cysH) or (grxD and cysH)

767. Ribonucleoside-diphosphate reductase (ADP) (glutaredoxin)
   ADP + Glutaredoxin (reduced) -> DADP + Glutaredoxin (oxidized) + H2O  (cytosol)
   Genes: (grxA and nrdF and nrdE) or (nrdF and nrdE and grxB) or (nrdF and nrdE and grxC) or (nrdF and nrdE and grxD)

768. Ribonucleoside-diphosphate reductase (GDP) (glutaredoxin)
   GDP + Glutaredoxin (reduced) -> DGDP + Glutaredoxin (oxidized) + H2O  (cytosol)
   Genes: (nrdF and nrdE and grxD) or (grxA and nrdF and nrdE) or (nrdF and nrdE and grxB) or (nrdF and nrdE and grxC)

769. Arsenate reductase, EC 1.20.4.1
   Arsenate + 2 Reduced glutathione -> Arsenite + Oxidized glutathione + H2O  (cytosol)
   Genes: grxB and arsC

770. 2-hydroxyethyldisulfide reductase
   2-hydroxyethyldisulfide + 2 Reduced glutathione -> Oxidized glutathione + 2 Mercaptoethanol  (cytosol)
   Genes: yghU or yfcG

771. Guanosine 3'-diphosphate 5'-triphosphate 3'-diphosphatase, EC 3.1.7.2
   Guanosine 3'-diphosphate 5'-triphosphate + H2O -> GTP + Diphosphate  (cytosol)
   Genes: spoT

772. Cyclic pyranopterin monophosphate synthase, EC 4.1.99.18
   GTP + H2O -> Cyclic pyranopterin monophosphate + Diphosphate  (cytosol)
   Genes: moaC and moaA

773. Lipoyl-adenylate protein ligase
   Lipoyl-AMP -> AMP + Lipoate (protein bound)  (cytosol)
   Genes: lplA

774. Ap4A synthetase, EC 2.7.7.-
   2 ATP + H+ -> P1,P4-Bis(5'-adenosyl) tetraphosphate + Diphosphate  (cytosol)
   Genes: lysU

775. 1,3-propanediol dehydrogenase
   3-Hydroxypropanal + H+ + NADPH <-> 1,3-Propanediol + NADP+  (cytosol)
   Genes: yqhD

776. ThDP adenylyl transferase, EC 2.7.7.-
   ADP + H+ + Thiamine diphosphate -> Adenosine thiamine triphosphate + Phosphate  (cytosol)

777. Glycerol-2-phosphate phosphatase, EC 3.1.3.19
   Glycerol 2-phosphate + H2O -> Glycerol + Phosphate  (cytosol)
   Genes: suhB

778. S-2-hydroxyglutarate oxidase
   (S)-2-Hydroxyglutarate + O2 -> 2-Oxoglutarate + Hydrogen peroxide  (cytosol)
   Genes: lhgD

779. NADPH hydratase
   H2O + NADPH -> (R)-NADPHX  (cytosol)
   Genes: gapA (can also be spontaneous)

780. NADPHX epimerase
   (R)-NADPHX <-> (S)-NADPHX  (cytosol)
   Genes: nnr

781. NADPHX dehydratase
   ADP + (S)-NADPHX -> AMP + H+ + NADPH + Phosphate  (cytosol)
   Genes: nnr

782. NADPH hydratase
   H2O + NADPH -> (S)-NADPHX  (cytosol)
   Genes: gapA (can also be spontaneous)

783. NADH hydratase
   H2O + NADH -> Adenosine 5'-(3-{5-[(2S)-5-carbamoyl-2-hydroxy-3,4-dihydropyridin-1-yl]-5-deoxy-?-D-ribofuranosyl} dihydrogen diphosphate)  (cytosol)
   Genes: gapA (can also be spontaneous)

784. NADHX dehydratase
   ADP + Adenosine 5'-(3-{5-[(2S)-5-carbamoyl-2-hydroxy-3,4-dihydropyridin-1-yl]-5-deoxy-?-D-ribofuranosyl} dihydrogen diphosphate) -> AMP + H+ + NADH + Phosphate  (cytosol)
   Genes: nnr

785. NADHX epimerase
   Adenosine 5'-(3-{5-[(2S)-5-carbamoyl-2-hydroxy-3,4-dihydropyridin-1-yl]-5-deoxy-?-D-ribofuranosyl} dihydrogen diphosphate) <-> (R)-NADHX  (cytosol)
   Genes: nnr

786. Pyruvate kinase(2), EC 2.7.1.40
   H+ + Phosphoenolpyruvate + UDP -> Pyruvate + UTP  (cytosol)
   Genes: pykA

787. Pyruvate kinase(4), EC 2.7.1.40
   CDP + H+ + Phosphoenolpyruvate -> CTP + Pyruvate  (cytosol)
   Genes: pykA

788. NADH hydratase
   H2O + NADH -> (R)-NADHX  (cytosol)
   Genes: gapA (can also be spontaneous)

789. Phosphogluconate phosphatase
   6-Phospho-D-gluconate + H2O -> D-Gluconate + Phosphate  (cytosol)
   Genes: yieH or yqaB

790. 1-O-Methyl-Beta-D-glucuronidase
   H2O + 1-O-methyl-Beta-D-glucuronate -> D-Glucuronate + Methanol  (cytosol)
   Genes: uidA

791. Acyl-CoA dehydrogenase (butanoyl-CoA)
   Crotonoyl-CoA + FADH2 -> Butanoyl-CoA + FAD  (cytosol)
   Genes: ydiO

792. Dicitrate Fe(III) binding (spontaneous)
   2 Citrate + Fe3+ -> Fe(III)dicitrate  (extracellular space)
   Genes: none (spontaneous)

793. Enterochelin Esterase (Fe containing)
   Fe-enterobactin + H2O -> 2-3-dihydroxybenzoylserine trimer-Fe-III  (cytosol)
   Genes: fes

794. Fe(III)-(2,3-dihydroxybenzoylserine)3 reductase via NADPH
   2 2-3-dihydroxybenzoylserine trimer-Fe-III + NADPH -> 2 2-3-dihydroxybenzoylserine trimer + 2 Fe2+ + 3 H+ + NADP+  (cytosol)
   Genes: nfeF

795. Fe-enterobactin reduction via nadph
   2 Fe-enterobactin + NADPH -> 2 Enterochelin + 2 Fe2+ + H+ + NADP+  (cytosol)
   Genes: nfeF

796. Aldose reductase (methylglyoxal) (nadh)
   H+ + Methylglyoxal + NADH -> Acetol cytosol + NAD+  (cytosol)
   Genes: ydjG

797. Aldose reductase (acetol)
   Acetol cytosol + H+ + NADH -> (R)-Propane-1,2-diol + NAD+  (cytosol)
   Genes: gldA

798. 2-octaprenyl-6-methoxyphenol hydroxylase (NADPH)
   2-Octaprenyl-6-methoxyphenol + H+ + NADPH + O2 -> 2-Octaprenyl-6-methoxy-1,4-benzoquinol + H2O + NADP+  (cytosol)
   Genes: ubiH

799. 2-Octaprenyl-6-methoxy-benzoquinol methylase, EC 2.1.1.201
   2-Octaprenyl-6-methoxy-1,4-benzoquinol + S-Adenosyl-L-methionine -> 2-Octaprenyl-3-methyl-6-methoxy- 1,4-benzoquinol + S-Adenosyl-L-homocysteine + H+  (cytosol)
   Genes: ubiE

800. 2-Octaprenyl-3-methyl-6-methoxy-1,4-benzoquinol hydroxylase (anaerobic)
   2-Octaprenyl-3-methyl-6-methoxy- 1,4-benzoquinol + 2 ATP + 3 H2O + NAD+ -> 2-Octaprenyl-3-methyl-5-hydroxy-6-methoxy-1,4-benzoquinol + 2 ADP + 3 H+ + NADH + 2 Phosphate  (cytosol)

801. 3-Dimethylubiquinonol 3-methyltransferase, EC 2.1.1.64
   2-Octaprenyl-3-methyl-5-hydroxy-6-methoxy-1,4-benzoquinol + S-Adenosyl-L-methionine -> S-Adenosyl-L-homocysteine + H+ + Ubiquinol-8  (cytosol)
   Genes: ubiG

802. 2-Octaprenyl-3-methyl-6-methoxy-1,4-benzoquinol hydroxylase (NADPHl)
   2-Octaprenyl-3-methyl-6-methoxy- 1,4-benzoquinol + H+ + NADPH + O2 -> 2-Octaprenyl-3-methyl-5-hydroxy-6-methoxy-1,4-benzoquinol + H2O + NADP+  (cytosol)
   Genes: ubiF

803. 7-?-hydroxysteroid dehydrogenase
   Cholate c + NAD+ -> 3?,12?-dihydroxy-7-oxo-5?-cholan-24-oate + H+ + NADH  (cytosol)
   Genes: hdhA

804. Phenylhydantoinase
   Phenylhydantoin + H2O -> Phenylureidoacetic acid  (cytosol)
   Genes: hyuA

805. Tellurite methyltransferase
   S-Adenosyl-L-methionine + Tellurite -> S-Adenosyl-L-homocysteine + Methanetelluronate  (cytosol)
   Genes: tehB

806. Dihydropteridine reductase, EC 1.5.1.34
   6,7-Dihydropteridine + 3 H+ + NADPH -> NADP+ + 5,6,7,8-tetrahydropteridine  (cytosol)
   Genes: nfsB

807. Dihydropteridine reductase (NADH), EC 1.5.1.34
   6,7-Dihydropteridine + 3 H+ + NADH -> NAD+ + 5,6,7,8-tetrahydropteridine  (cytosol)
   Genes: nfsB

808. Chito-oligosaccharide mono-deacetylase
   Diacetylchitobiose-6-phosphate + H2O -> Acetate + N-monoacetylchitobiose 6'-phosphate  (cytosol)
   Genes: chbG

809. Monoacetylchitobiose-6-phosphate hydrolase
   H2O + N-monoacetylchitobiose 6'-phosphate -> N-Acetyl-D-glucosamine 6-phosphate + D-Glucosamine  (cytosol)
   Genes: chbF

810. Phospho-AI-2 isomerase
   (4S)-4-hydroxy-5-phosphonooxypentane-2,3-dione -> 3-hydroxy-5-phosphonooxypentane-2,4-dione  (cytosol)
   Genes: lsrG

811. 3-hydroxy-2,4-pentadione 5-phosphate thiolase
   CoA + 3-hydroxy-5-phosphonooxypentane-2,4-dione -> Acetyl-CoA + Dihydroxyacetone phosphate  (cytosol)
   Genes: lsrF

812. NADPH-dependent curcumin reductase
   Curcumin + H+ + NADPH -> Dihydrocurcumin + NADP+  (cytosol)
   Genes: curA

813. NADPH-dependent dihydrocurcumin reductase
   Dihydrocurcumin + H+ + NADPH -> NADP+ + Tetrahydrocurcumin  (cytosol)
   Genes: curA

814. ?-D-xyloside xylohydrolase
   H2O + Isoprimeverose -> D-Glucose + D-Xylose  (cytosol)
   Genes: yicI

815. Erythrose-4-phosphate phosphatase
   D-Erythrose 4-phosphate + H2O -> D-erythrose + Phosphate  (cytosol)
   Genes: yigL or hxpA or ybiV or yqaB or hxpB

816. Malate oxidase, EC 1.1.5.4
   L-Malate + O2 -> Hydrogen peroxide + Oxaloacetate  (cytosol)

817. 3-phosphohydroxypyruvate phosphatase
   3-Phosphohydroxypyruvate + H2O -> Hydroxypyruvate + Phosphate  (cytosol)
   Genes: nudL

818. Pseudouridine kinase
   ATP + Pseudouridine -> ADP + H+ + Pseudouridine 5 phosphate  (cytosol)
   Genes: psuK

819. Quinate dehydrogenase (NADP)
   NADP+ + Quinate -> 3-Dehydroquinate + 2 H+ + NADPH  (cytosol)
   Genes: ydiB

820. Purine Nucleoside Phorphoramidase
   GMP-N-?-(N-?-acetyl lysine methyl ester) 5'-phosphoramidate + H2O -> GMP + N-?-acetyl lysine methyl ester  (cytosol)
   Genes: hinT

821. 4-Hydroxy-L-threonine kinase, EC 2.7.1.-
   4-Hydroxy-L-threonine + ATP -> ADP + H+ + O-Phospho-4-hydroxy-L-threonine  (cytosol)
   Genes: thrB

822. Phosphoethanolamine transferase (c-C16:1)
   KDO(2)-lipid (A) + Phosphatidylethanolamine (dioctadec-11-enoyl, n-C18:1) -> 1,2-Diacyl-sn-glycerol (dioctadec-11-enoyl, n-C18:1) + Phosphoethanolamine KDO(2)-lipid (A)  (periplasm)
   Genes: eptB

823. ?-D-ribose 1-methylphosphonate 5-triphosphate synthase
   ATP + Methylphosphonic acid -> Adenine + ?-D-ribose-1-methylphosphonate-5-triphosphate  (cytosol)
   Genes: phnI and phnL and phnH and phnG

824. RPnTP hydrolase
   H2O + ?-D-ribose-1-methylphosphonate-5-triphosphate -> H+ + Diphosphate + ?-D-ribose-1-methylphosphonate 5-phosphate  (cytosol)
   Genes: phnM

825. Carbon-phosphorous lyase
   ?-D-ribose-1-methylphosphonate 5-phosphate -> Methane + 5-phospho-?-D-ribose 1,2-cyclic phosphate  (cytosol)
   Genes: phnJ

826. 5-phospho-?-D-ribosyl 1,2-cyclic phosphate phosphodiesterase
   H2O + 5-phospho-?-D-ribose 1,2-cyclic phosphate -> H+ + D-Ribose 1,5-bisphosphate  (cytosol)
   Genes: phnP

827. 2-Octaprenylphenol hydroxylase (NADPH)
   2-Octaprenylphenol + H+ + NADPH + O2 -> 2-Octaprenyl-6-hydroxyphenol + H2O + NADP+  (cytosol)
   Genes: ubiI

828. D-fructose 1-phosphate phosphatase
   D-Fructose 1-phosphate + H2O -> D-Fructose + Phosphate  (cytosol)
   Genes: ybiV or yqaB or hxpA or yidA

829. Acid phosphatase (FMN)
   FMN + H2O -> Phosphate + Riboflavin  (periplasm)
   Genes: phoA

830. 3-Hydroxypropanal Dehydrogenase
   3-Hydroxypropanal + H2O + NAD+ -> 3-Hydroxypropanoate + 2 H+ + NADH  (cytosol)
   Genes: puuC

831. Ferric-dicitrate reductase via nadph
   2 Fe(III)dicitrate + NADPH -> 4 Citrate + 2 Fe2+ + H+ + NADP+  (cytosol)
   Genes: nfeF

832. Citrate lyase, EC 4.1.3.6
   Citrate -> Acetate + Oxaloacetate  (cytosol)
   Genes: citX and citF and citD and citE

833. L-rhamnonate dehydratase
   L-rhamnonate <-> H2O + 2-dehydro-3-deoxy-L-rhamnonate  (cytosol)
   Genes: rhmD

834. 3-hydroxybenzoyl-CoA thioesterase
   3-hydroxybenzoyl-CoA + H2O -> 3-Hydroxybenzoate + CoA  (cytosol)
   Genes: entH

835. Carboxy-S-adenosyl-L-methionine synthase
   S-Adenosyl-L-methionine + Prephenate -> Carboxy-S-adenosyl-L-methionine + H2O + Phenylpyruvate  (cytosol)
   Genes: cmoA

836. Sulfoquinovosidase
   H2O + 1-(?-D-sulfoquinovosyl)glycerol -> Glycerol + Sulphoquinovose  (cytosol)
   Genes: yihQ

837. Sulfoquinovose isomerase
   Sulphoquinovose -> 6-deoxy-6-sulphofructose  (cytosol)
   Genes: yihS

838. 6-deoxy-6-sulfofructose kinase
   ATP + 6-deoxy-6-sulphofructose -> ADP + H+ + 6-deoxy-6-sulphofructose 1-phosphate  (cytosol)
   Genes: yihV

839. 6-deoxy-6-sulfofructose-1-phosphate aldolase
   6-deoxy-6-sulphofructose 1-phosphate -> Dihydroxyacetone phosphate + Sulpholactaldehyde  (cytosol)
   Genes: yihT

840. 3-sulfolactaldehyde reductase
   H+ + NADH + Sulpholactaldehyde -> 2,3-Dihydroxypropane-1-sulfonate + NAD+  (cytosol)
   Genes: yihU

841. O7 antigen polymerase (periplasm)
   2 (O7 antigen)-undecaprenyl diphosphate -> H+ + (O7 antigen)x2 undecaprenyl diphosphate + Undecaprenyl diphosphate  (periplasm)
   Genes: ECD_01938 or ECD_01929

842. O7 antigen polymerase (periplasm)
   (O7 antigen)x2 undecaprenyl diphosphate + (O7 antigen)-undecaprenyl diphosphate -> H+ + (O7 antigen)x3 undecaprenyl diphosphate + Undecaprenyl diphosphate  (periplasm)
   Genes: ECD_01938 or ECD_01929

843. O7 antigen polymerase (periplasm)
   (O7 antigen)x3 undecaprenyl diphosphate + (O7 antigen)-undecaprenyl diphosphate -> H+ + (O7 antigen)x4 undecaprenyl diphosphate + Undecaprenyl diphosphate  (periplasm)
   Genes: ECD_01938 or ECD_01929

844. O7 anitgen (x4) ligase (periplasm)
   (O7 antigen)x4 undecaprenyl diphosphate + truncated core oligosaccharide lipid A -> H+ + (O7 antigen)x4 truncated core oligosaccharide lipid A + Undecaprenyl diphosphate  (periplasm)
   Genes: ECD_03479

845. Truncated core oligosaccharide lipid A:hexadecanoate transferase (n-C16:0) (extracellular membrane)
   H+ + Hexadecanoate (n-C16:0) + truncated core oligosaccharide lipid A -> H2O + hepta-acylated truncated core oligosaccharide lipid A (E. coli)  (extracellular space)
   Genes: pagP

846. 4-amino-4-deoxy-L-arabinotransferase (LPS lipid A modification, periplasmic face of membrane))
   truncated core oligosaccharide lipid A + Undecaprenyl phosphate-4-amino-4-deoxy-L-arabinose -> 4-Amino-4-deoxy-L-arabinose modified and truncated core oligosaccharide lipid A + Undecaprenyl phosphate  (periplasm)
   Genes: ECD_02183

847. 4 hydroxyphenylacetate 3 monooxygenase nadh
   4-Hydroxyphenylacetate + H+ + NADH + O2 -> 3-4-Dihydroxyphenylacetate + H2O + NAD+  (cytosol)
   Genes: ECD_04222

848. 3 4 dihydroxyphenylacetate 2 3 dioxygenase
   3-4-Dihydroxyphenylacetate + O2 -> 2-Hydroxy-5-carboxymethylmuconate-Semialdehyde  (cytosol)
   Genes: ECD_04228

849. 4 carboxy 2 hydroxymuconate 6 semialdehyde dehydrogenase
   2-Hydroxy-5-carboxymethylmuconate-Semialdehyde + H2O + NAD+ <-> 5-Carboxymethyl-2-hydroxymuconate + H+ + NADH  (cytosol)
   Genes: ECD_04229

850. 5 carboxymethyl 2 hydroxymuconate delta isomerase
   5-Carboxymethyl-2-hydroxymuconate <-> 5-Carboxy-2-oxohept-3-enedioate  (cytosol)
   Genes: ECD_04227

851. 5 carboxy 2 oxohept 3 enedioate decarboxylation
   5-Carboxy-2-oxohept-3-enedioate <-> 2-Hydroxyhepta-2-4-dienedioate + CO2  (cytosol)
   Genes: ECD_04230

852. 2-hydroxyhepta-2,4-diene-1,7-dioate isomerase
   2-Hydroxyhepta-2-4-dienedioate <-> 2-Oxohept-3-ene-1,7-dioate  (cytosol)
   Genes: ECD_04230

853. 2-oxo-hept-3-ene-1,7-dioate hydratase
   2-Oxohept-3-ene-1,7-dioate + H2O <-> 2,4-Dihydroxyhept-2-enedioate  (cytosol)
   Genes: ECD_04226

854. 2hh24dd hydratase
   2-Hydroxyhepta-2-4-dienedioate + H2O <-> 2,4-Dihydroxyhept-2-enedioate  (cytosol)
   Genes: ECD_04226

855. Galactosamine-6-phosphate isomerase
   N Acetyl D galactosamine 6 phosphate -> D-Tagatose 6-phosphate  (cytosol)
   Genes: ECD_03008

856. 3 hydroxyphenylacetate 3 monooxygenase nadh
   3 Hydroxyphenylacetic acid + H+ + NADH + O2 -> 3-4-Dihydroxyphenylacetate + H2O + NAD+  (cytosol)

857. a-galactosidase (melibiose, periplasm)
   H2O + Melibiose -> D-Galactose + D-Glucose  (periplasm)

858. Fe(III)hydroxamate reductase
   2 Fe(III)hydroxamate + Reduced riboflavin -> 2 Fe2+ + 2 Fe(III)hydoxamate, unloaded + 2 H+ + Riboflavin  (cytosol)

859. Flavin reductase, EC 1.5.1.30, 1.5.1.41
   H+ + NADPH + Riboflavin -> NADP+ + Reduced riboflavin  (cytosol)
   Genes: fre or (cysJ and cysI)

860. Fe-enterobactin reduction (Fe(III)-unloading)
   2 Fe-enterobactin + Reduced riboflavin -> 2 Enterochelin + 2 Fe2+ + 2 H+ + Riboflavin  (cytosol)

861. Flavin reductase (NAD), EC 1.5.1.36, 1.5.1.41
   H+ + NADH + Riboflavin -> NAD+ + Reduced riboflavin  (cytosol)
   Genes: fre

862. Ferrichrome reductase
   2 Ferrichrome + Reduced riboflavin -> 2 Fe2+ + 2 Ferrichrome minus Fe(III) + 2 H+ + Riboflavin  (cytosol)

863. Aerobactin reductase
   2 Aerobactin + Reduced riboflavin -> 2 Aerobactin minus Fe3 + 2 Fe2+ + 2 H+ + Riboflavin  (cytosol)

864. Ferroxamine reductase
   2 Generic ferrioxamine-Fe-III + Reduced riboflavin -> 2 Fe2+ + 2 Ferroxamine minus Fe(3) + 2 H+ + Riboflavin  (cytosol)
   Genes: fhuF

865. Coprogen(Fe(III)) reductase
   2 Coprogen + Reduced riboflavin -> 2 Coprogen unloaded (no Fe(III)) + 2 Fe2+ + 2 H+ + Riboflavin  (cytosol)